Caption: S1P plays an essential role in bone turnover and osteoporosis. One of the early signs of osteoporosis is obstacles to bone turnover, and the whole process of bone turnover can be divided into four stages. In the first stage, OCPs and OBPs recruit to bone marrow via S1PR2 signal pathway (these cells are mobilized into blood through S1PR1 signalling). And osteoclastic cell‐secreted S1P can stimulate the differentiation of osteoblasts. In the second stage, RANKL, cooperating with S1P, acts as a coupling factor for osteoclast‐osteoblast crosstalk, which facilitates bone turnover and maintains bone haemostasis. The differentiation of osteoblasts and the expression of RANKL are induced by S1P (released from osteoclastic cells), while the dissolution of bone matrix will release TGF‐β. In the third stage, the rapid proliferation of osteoblasts (induced by S1P in an autocrine manner) and the apoptosis of osteoclasts lead to the increase of OB/OC ratio, which eventually refill the dissolved bone matrix. In the last stage, the formation of new bone is complete and bone turnover will resume from the first stage
Paper: Sphingosine‐1‐phosphate (S1P) receptors: Promising drug targets for treating bone‐related diseases. Lincheng Zhang, et al. J Cell Mol Med. 2020 Apr;24(8):4389-4401. PMC7176849, F1
Pathway figure: S1P plays an essential role in bone turnover and osteoporosis
